A KEGG ortholog group

[Functional classification]
- KEGG Orthology (KO) > Brite Hierarchies > Protein families: signaling and cellular processes > Transporters
- Transporters > ABC transporters, prokaryotic type > Saccharide, polyol, and lipid transporters > Fucose transporter

Name of this ortholog: fucose transport system permease protein
KEGG ortholog K25068

[Cross-references]
- COG: COG1175
- TC: 3.A.1.1.47

[References]
- Higgins MA et al. Blood group antigen recognition by a solute-binding protein from a serotype 3 strain of Streptococcus pneumoniae. J Mol Biol 388:299-309 (2009) doi:10.1016/j.jmb.2009.03.012
- Bidossi A et al. A functional genomics approach to establish the complement of carbohydrate transporters in Streptococcus pneumoniae. PLoS One 7:e33320 (2012) doi:10.1371/journal.pone.0033320
